Maharishi Amrit Kalash
Mus musculus, Comparative Toxicogenomics Database, MeSH C476033

Maharishi Amrit Kalash results in increased expression of protein:
- Gjb1 (PMID 17559639)
